Regulon: IscR regulon
Organism: Xanthomonas axonopodis pv. citri str. 306
Source: RegPrecise 3
Regulator type: Transcription factor
Regulation mode: activator (repressor)
Size: 5 genes in 1 operons
Method: comparative genomics reconstruction; positions are relative to the first gene's start codon
Biological process: Iron-sulfur cluster biogenesis
Effector: Iron-sulfur cluster redox state
Regulator family: Rrf2
Regulator locus tag: XAC2934
Regulog: IscR - Xanthomonadales

Regulated operons:
- iscR-sufB-sufC-sufD-sufS. Site: AAAGAGTACAATTTCGGTCCGCTTT at -42 (score 8.4). Genes: iscR (XAC2934): Iron-sulfur cluster regulator IscR; sufB (XAC2935): Iron-sulfur cluster assembly protein SufB; sufC (XAC2936): Iron-sulfur cluster assembly ATPase protein SufC; sufD (XAC2937): Iron-sulfur cluster assembly protein SufD; sufS (XAC2938): Cysteine desulfurase (EC 2.8.1.7), SufS subfamily.
